EC 1.2.1.47: 4-trimethylammoniobutyraldehyde dehydrogenase (BRENDA)
Reaction: 4-Trimethylammoniobutanal + NAD+ + H2O = 4-Trimethylammoniobutanoate + NADH + 2 H+
Class: Oxidoreductases > Acting on the aldehyde or oxo group of donors > With NAD+ or NADP+ as acceptor
Synonyms: 4-N-trimethylaminobutyraldehyde dehydrogenase, 4-N-trimethylaminobutyraldehyde dehydrogenase II, 4-trimethylaminobutyraldehyde dehydrogenase, 4-trimethylammoniobutyraldehyde dehydrogenase, Aldh9a1, carnitine biosynthesis enzyme, dehydrogenase, trimethylaminobutyraldehyde, gamma-trimethylaminobutyraldehyde dehydrogenase, TMABA dehydrogenase, TMABA-DH, TMABaldehyde-DH II
BRENDA pathways: alanine metabolism; arginine metabolism; carnitine metabolism; glycine betaine biosynthesis; octane oxidation; propanol degradation
KEGG pathways: Arginine and proline metabolism; Biosynthesis of secondary metabolites; Fatty acid degradation; Glycine, serine and threonine metabolism; Glycolysis / Gluconeogenesis; Lysine degradation; Microbial metabolism in diverse environments; Pantothenate and CoA biosynthesis; Pyruvate metabolism; Tyrosine metabolism; beta-Alanine metabolism
MetaCyc pathways: L-arginine degradation IX (arginine:pyruvate transaminase pathway); L-arginine degradation VIII (arginine oxidase pathway); L-carnitine biosynthesis; aromatic biogenic amine degradation (bacteria); beta-alanine biosynthesis I; beta-alanine biosynthesis IV; ceramide and sphingolipid recycling and degradation (yeast); choline degradation I; choline degradation IV; dopamine degradation; ethanol degradation II; ethanol degradation III; ethanol degradation IV; glycine betaine biosynthesis I (Gram-negative bacteria); glycine betaine biosynthesis II (Gram-positive bacteria); glycine betaine biosynthesis III (plants); hypotaurine degradation; isopropylamine degradation; octane oxidation; putrescine degradation I; putrescine degradation IV; putrescine degradation V; sphingosine and sphingosine-1-phosphate metabolism

Protein:
- Bos taurus, Pseudomonas sp., Pseudomonas sp. 13CM, Homo sapiens [Hulse 1980, Hassan 2008, BRENDA reference 763484]
- ALDH9A1 (P49189); Homo sapiens [Marchitti 2007, Matsunaga 2015, Wyatt 2020]
- Aldh9a1 (Q9JLJ2); Mus musculus [Alnouti 2008, Wen 2012]
- Aldh9a1 (Q9JLJ3); Rattus norvegicus [Matsunaga 2015]
- Aldh9a1 (Q9JLJ3) (Aldh9a1 (Q9JLJ3): foetuses, newborn, suckling, weaning and adult rats; Aldh9a1 (Q9JLJ3): male Wister rat); Rattus norvegicus [Garcia-Delgado 2009]
- Aldh9a1 (Q9JLJ3) (Wistar strain); Rattus norvegicus, Rattus norvegicus Wistar [Vaz 2000]
- N0DT23; Pseudomonas sp., Pseudomonas sp. 13CM [Bari 2013]

Natural substrates and products:
- 3,4-dihydroxyphenylacetaldehyde + NAD+ + H2O -> 3,4-dihydroxyphenylacetate + NADH + H+ (a dopamine metabolite); Homo sapiens [Wyatt 2020]
- 4-N-trimethylaminobutyraldehyde + NAD+ + H2O -> gamma-butyrobetaine + NADH + H+; Mus musculus, Pseudomonas sp., Pseudomonas sp. 13CM [Wen 2012, Bari 2013]
- 4-trimethylaminobutyraldehyde + NAD+ + H2O -> 4-N-trimethylaminobutyrate + NADH + H+ (a carnitine precursor); Homo sapiens [Wyatt 2020]
- 4-trimethylaminobutyraldehyde + NAD+ -> 4-trimethylaminobutyrate + NADH + H+; Rattus norvegicus, Rattus norvegicus Wistar [Vaz 2000]
- 4-trimethylaminobutyraldehyde + NAD+ -> 4-trimethylaminobutyrate + NADH + H+ (function in carnitine biosynthesis); Bos taurus [Hulse 1980]
- 4-trimethylammoniobutanal + NAD+ + H2O -> 4-trimethylammoniobutanoate + NADH + 2 H+; Homo sapiens, Rattus norvegicus [Matsunaga 2015, BRENDA reference 763484]
- aminobutyraldehyde + NAD+ + H2O -> aminobutyrate + NADH + H+ (a GABA precursor); Homo sapiens [Wyatt 2020]
- betaine aldehyde + NAD+ + H2O -> betaine + NADH + H+; Homo sapiens [Wyatt 2020]
- trimethylaminobutyraldehyde + NAD+ + H2O -> gamma-butyrobetaine + NADH + 2 H+ (enzyme is involved in L-carnitine (3-hydroxy-4-N-trimethylaminobutyrate) biosynthesis); Rattus norvegicus [Garcia-Delgado 2009]

Substrates and products:
- diethylaminobenzaldehyde (DEAB) is not a substrate for ALDH9A1; Homo sapiens [Wyatt 2020]
- does not degradate 4-trimethylaminobutanol, betaine aldehyde, 4-aminobutyraldehyde, acetaldehyde, propionaldehyde, butyraldehyde, trimethylacetaldehyde, and 3-methylbutyraldehyde; Pseudomonas sp., Pseudomonas sp. 13CM [Hassan 2008]
- no activity with NADP+, trimethylaminobutanol, 3-N-trimethylaminopropionaldehyde, betaine aldehyde, 4-aminobutyraldehyde, and other aliphatic aldehydes such as acetaldehyde, propionaldehyde, butyraldehyde, pivaleraldehyde, isovaleraldehyde, butyraldehyde, trimethylacetaldehyde, and 3-methylbutyraldehyde; Pseudomonas sp., Pseudomonas sp. 13CM [Bari 2013]
- 3,4-dihydroxyphenylacetaldehyde + NAD+ + H2O -> 3,4-dihydroxyphenylacetate + NADH + H+; Homo sapiens [Wyatt 2020]
- 4-dimethylaminobutyraldehyde + NAD+ + H2O -> ? + NADH + H+; Pseudomonas sp., Pseudomonas sp. 13CM [Bari 2013]
- 4-dimethylaminobutyraldehyde + NAD+ -> 4-dimethylaminobutanoate + NADH; Pseudomonas sp., Pseudomonas sp. 13CM [Hassan 2008]
- 4-N-trimethylaminobutyraldehyde + NAD+ -> 4-N-trimethylaminobutanoate + NADH; Pseudomonas sp., Pseudomonas sp. 13CM [Hassan 2008]
- 4-trimethylaminobutyraldehyde + NAD+ + H2O -> 4-N-trimethylaminobutyrate + NADH + H+ (strongly preferred substrate); Homo sapiens [Wyatt 2020]
- 4-trimethylaminobutyraldehyde + NAD+ -> 4-trimethylaminobutyrate + NADH + H+; Bos taurus [Hulse 1980]
- 4-trimethylaminobutyraldehyde + NADP+ + H2O <=> 4-trimethylaminobutyrate + NADPH + H+; Rattus norvegicus [Vaz 2000]
- acetaldehyde + NAD+ + H2O -> acetate + NADH + H+; Rattus norvegicus, Rattus norvegicus Wistar, Mus musculus [Vaz 2000, Alnouti 2008]
- acetaldehyde + NAD+ + H2O -> acetate + NADH + H+ (low activity); Bos taurus [Hulse 1980]
- aminobutyraldehyde + NAD+ + H2O -> aminobutyrate + NADH + H+; Homo sapiens [Wyatt 2020]
- betaine aldehyde + NAD+ -> betaine + NADH; Rattus norvegicus [Vaz 2000]
- butyraldehyde + NAD+ -> butyrate + NADH; Rattus norvegicus, Rattus norvegicus Wistar [Vaz 2000]
- butyraldehyde + NAD+ -> butyrate + NADH (low activity); Bos taurus [Hulse 1980]
- gamma-aminobutyraldehyde + NAD+ + H2O -> 4-aminobutanoate + NADH + H+; Homo sapiens [Marchitti 2007]
- gamma-aminobutyraldehyde + NAD+ -> gamma-aminobutyrate + NADH; Rattus norvegicus, Rattus norvegicus Wistar [Vaz 2000]
- heptanal + NAD+ -> heptanoate + NADH; Rattus norvegicus [Vaz 2000]
- hexadecanal + NAD+ -> hexadecanoate + NADH; Rattus norvegicus [Vaz 2000]
- hexanal + NAD+ + H2O -> hexanoate + NADH + H+; Rattus norvegicus, Homo sapiens [Vaz 2000, Wyatt 2020]
- octanal + NAD+ + H2O -> octanoate + NADH + H+; Rattus norvegicus [Vaz 2000]
- pentanal + NAD+ -> pentanoate + NADH; Rattus norvegicus [Vaz 2000]
- propionaldehyde + NAD+ -> propionate + NADH; Rattus norvegicus, Rattus norvegicus Wistar [Vaz 2000]
- propionaldehyde + NAD+ -> propionate + NADH (low activity); Bos taurus [Hulse 1980]

Cofactors:
- does not react with NADP+; Pseudomonas sp. [Hassan 2008]
- NAD+; Rattus norvegicus, Mus musculus, Pseudomonas sp., Homo sapiens [Vaz 2000, Alnouti 2008, Wen 2012, Bari 2013, Matsunaga 2015, BRENDA reference 763484]
- NAD+ (absolute requirement for); Bos taurus [Hulse 1980]
- NAD+ (enzyme binding structure, enzyme-NAD+ crystal structure analysis, overview. NAD+ binds in the expected site at the C-termini of the beta-strands of the Rossmann fold. NAD+ forms several electrostatic interactions with the protein. The adenine ribose hydrogen bonds with Lys180. The diphosphate interacts with Trp156, Ser233, and Thr236. The nicotinamide ribose of the one complete NAD+ forms a hydrogen bond with Glu391, a residue identically conserved in the ALDH superfamily); Homo sapiens [Wyatt 2020]
- NAD+ (is specific for NAD+); Pseudomonas sp. [Hassan 2008]
- NAD+ (required); Homo sapiens [Marchitti 2007]
- NADP+ (can also be used as oxidant); Rattus norvegicus [Vaz 2000]

Metals and ions:
- Rb+, Na+, Mg2+, and Ca2+ have no effect on the enzyme activity; Pseudomonas sp. [Bari 2013]

Activators (+):
- the presence of an aldehyde substrate and NAD+ promotes isomerization of the enzyme into the active conformation; Homo sapiens [Wyatt 2020]

Inhibitors (-):
- at 30°C, not inhibited by Rb+, Na+, Mg2+, Ca2+, potassium fluoride, 1 mM sodium azide, 2,2'-dipyridyl, EDTA, 1 mM trimethylamine and 1 mM tetramethylammonium chloride; Pseudomonas sp. [Hassan 2008]
- potassium fluoride, sodium azide, 2,2'-dipyridyl, and EDTA have no effect on the enzyme activity; Pseudomonas sp. [Bari 2013]
- 1,10-phenanthroline (1 mM causes 5% inhibition at 30°C); Pseudomonas sp. [Hassan 2008]
- 3-methylbutyraldehyde (1 mM causes 57% inhibition at 30°C); Pseudomonas sp. [Hassan 2008]
- 4-chloromercuribenzoate; Pseudomonas sp. [Bari 2013]
- 4-N-trimethylaminobutyraldehyde (the substrate inhibits at 0.24 mM); Pseudomonas sp. [Hassan 2008]
- 5,5'-dithiobis-(2-nitrobenzoic acid); Pseudomonas sp. [Bari 2013]
- 5,5'-dithiobis-(2-nitrobenzoic acid) (0.1 mM causes 100% inhibition at 30°C); Pseudomonas sp. [Hassan 2008]
- acetaldehyde (1 mM causes 18% inhibition at 30°C); Pseudomonas sp. [Hassan 2008]
- Ba2+; Pseudomonas sp. [Bari 2013]
- Ba2+ (1 mM causes 30% inhibition at 30°C); Pseudomonas sp. [Hassan 2008]
- Betaine aldehyde (1 mM causes 41% inhibition at 30°C); Pseudomonas sp. [Hassan 2008]
- Co2+; Pseudomonas sp. [Bari 2013]
- Co2+ (1 mM causes 18% inhibition at 30°C); Pseudomonas sp. [Hassan 2008]
- Cu2+; Pseudomonas sp. [Bari 2013]
- Cu2+ (0.05 mM causes 36% inhibition at 30°C); Pseudomonas sp. [Hassan 2008]
- diethylaminobenzaldehyde (DEAB, the broad-spectrum ALDH inhibitor reversibly inhibits ALDH9A1 in a time-dependent manner by a covalent reversible mechanism of inhibition, mechanism analysis, overview); Homo sapiens [Wyatt 2020]
- diethylmethylamine (at 30°C, 5 mM causes 53% inhibition, does not inhibit at 1 mM); Pseudomonas sp. [Hassan 2008]
- dimethylethylamine (5 mM causes 9% inhibition at 30°C); Pseudomonas sp. [Hassan 2008]
- Disulfiram; Bos taurus [Hulse 1980]
- Disulfiram (0.01 mM); Homo sapiens [Marchitti 2007]
- ethylmethylamine (1 mM causes 20% inhibition at 30°C); Pseudomonas sp. [Hassan 2008]
- glyceraldehyde (1 mM causes 7% inhibition at 30°C); Pseudomonas sp. [Hassan 2008]
- Hg2+; Pseudomonas sp. [Bari 2013]
- Hg2+ (0.05 mM causes 28% inhibition at 30°C); Pseudomonas sp. [Hassan 2008]
- iodoacetoamide; Pseudomonas sp. [Bari 2013]
- iodoacetoamide (1 mM causes 42% inhibition at 30°C); Pseudomonas sp. [Hassan 2008]
- K+; Pseudomonas sp. [Bari 2013]
- KCl (1 mM causes 5% inhibition at 30°C); Pseudomonas sp. [Hassan 2008]
- Li+; Pseudomonas sp. [Bari 2013]
- Li+ (1 mM causes 13% inhibition at 30°C); Pseudomonas sp. [Hassan 2008]
- p-chloromercuribenzoate (0.1 mM causes 88% inhibition at 30°C); Pseudomonas sp. [Hassan 2008]
- phenylacetaldehyde (0.1 mM causes 54% inhibition at 30°C); Pseudomonas sp. [Hassan 2008]
- Semicarbazide; Pseudomonas sp. [Bari 2013]
- Semicarbazide (1 mM causes 22% inhibition at 30°C); Pseudomonas sp. [Hassan 2008]
- triethylamine (5 mM causes 42% inhibition at 30°C); Pseudomonas sp. [Hassan 2008]
- trimethylacetaldehyde (1 mM causes 80% inhibition at 30°C); Pseudomonas sp. [Hassan 2008]
- Zn2+; Pseudomonas sp. [Bari 2013]
- Zn2+ (1 mM causes 11% inhibition at 30°C); Pseudomonas sp. [Hassan 2008]

KM:
- steady-state Michaelis-Menten kinetics; Homo sapiens [Wyatt 2020]
- 0.0014 mM for 4-trimethylaminobutyraldehyde; Rattus norvegicus [Vaz 2000]
- 0.00417 mM for 4-trimethylaminobutyraldehyde; Bos taurus [Hulse 1980]
- 0.006 mM for octanal; Rattus norvegicus [Vaz 2000]
- 0.007 mM for Heptanal; Rattus norvegicus [Vaz 2000]
- 0.0074 mM for 4-N-trimethylaminobutyraldehyde; Pseudomonas sp. [Hassan 2008]
- 0.0088 mM for hexadecanal; Rattus norvegicus [Vaz 2000]
- 0.009 mM for hexanal; Rattus norvegicus [Vaz 2000]
- 0.01 mM for pentanal; Rattus norvegicus [Vaz 2000]
- 0.013 mM for Butyraldehyde; Rattus norvegicus [Vaz 2000]
- 0.016 mM for propionaldehyde; Rattus norvegicus [Vaz 2000]
- 0.024 mM for 4-Aminobutyraldehyde; Rattus norvegicus [Vaz 2000]
- 0.028 mM for NAD+; Rattus norvegicus [Vaz 2000]
- 0.051 mM for 4-dimethylaminobutyraldehyde; Pseudomonas sp. [Hassan 2008]
- 0.102 mM for acetaldehyde; Rattus norvegicus [Vaz 2000]
- 0.123 mM for Betaine aldehyde; Rattus norvegicus [Vaz 2000]
- 0.125 mM for NAD+; Pseudomonas sp. [Hassan 2008]
- 0.31 mM for 4-N-trimethylaminobutyraldehyde (at pH 9.5 and 30°C); Pseudomonas sp. [Bari 2013]
- 0.62 mM for 4-dimethylaminobutyraldehyde (at pH 9.5 and 30°C); Pseudomonas sp. [Bari 2013]
- 1.16 mM for NAD+ (at pH 9.5 and 30°C); Pseudomonas sp. [Bari 2013]
- 1.63 mM for NADP+; Rattus norvegicus [Vaz 2000]

Specific activity:
- expression of TMABA-DH is ontogenically regulated, renal levels of TMABA-DH are quantified by real-time PCR assays in foetuses, newborn, suckling, weaning and 2-month-old rats, foetuses express TMABA-DH mRNA and this expression increases significantly with maturation, comparisons between cortex and medulla reveals that, except for foetuses and newborn rats, TMABA-DHmRNA levels are significantly higher in the medulla than in the cortex; Rattus norvegicus [Garcia-Delgado 2009]
- levels of liver mRNA TMABA-DH are approximately 2times greater than the maximal values measured in kidneys; Rattus norvegicus [Garcia-Delgado 2009]
- 0.21 µmol/min/mg (activity on propionaldehyde); Bos taurus [Hulse 1980]
- 0.772 µmol/min/mg (purified enzyme); Rattus norvegicus [Vaz 2000]
- 0.8 µmol/min/mg (cell free extract, at pH 9.5 and 30°C); Pseudomonas sp. [Bari 2013]
- 0.8 µmol/min/mg (cell-free extract); Pseudomonas sp. [Hassan 2008]
- 12.4 µmol/min/mg (14.2fold purified enzyme); Pseudomonas sp. [Hassan 2008]
- 12.4 µmol/min/mg (native enzyme, after 19.5fold purification, at pH 9.5 and 30°C); Pseudomonas sp. [Bari 2013]
- 15.4 µmol/min/mg (recombinant enzyme, after 19.5fold purification, at pH 9.5 and 30°C); Pseudomonas sp. [Bari 2013]
- 5.1 µmol/min/mg (activity on 4-trimethylaminobutyraldehyde); Bos taurus [Hulse 1980]

Function:
- the active conformation of the enzyme, in which the Rossmann dinucleotide-binding domain is fully ordered and the inter-domain linker adopts the canonical beta-hairpin observed in other ALDH structures. The presence of an aldehyde substrate and NAD+ promotes isomerization of the enzyme into the active conformation; Homo sapiens [Wyatt 2020]
- evolution (aldehyde dehydrogenase 9A1 (ALDH9A1) belongs to the aldehyde dehydrogenase (ALDH) structural superfamily, which is a large group of enzymes that catalyze the NAD+-dependent oxidation of aldehydes to carboxylic acids. The superfamily comprises hundreds of distinct genes, including 19 ALDHs expressed in humans. ALDHs share a common protein fold and catalytic mechanism, but subtle differences in their active sites result in different preferences for the aldehyde substrate. Although ALDH9A1 exhibits the basic ALDH superfamily fold, the structure reveals two remarkable features. First, the final alpha-helix and beta-strand of the Rossmann dinucleotide-binding fold are disordered. Referred to as alphaE-betaE in the closely-related betaine ALDH, these secondary structural elements form extensive interactions with NAD+ in other ALDHs); Homo sapiens [Wyatt 2020]
- malfunction (enzyme overexpression causes the Kawasaki disease (KD), an acute vasculitis that preferentially affects coronary arteries. The disease is still the leading cause of acquired heart disease in children. Patients suffering Kawasaki disease show increased TMABADH enzyme protein levels compared to controls); Homo sapiens [Matsunaga 2015]
- physiological function (the major in vivo function of this enzyme is to catalyze the penultimate step of carnitine biosynthesis, the oxidation of TMBAL to 4-N-trimethylaminobutyrate. Carnitine functions in the transport of long-chain fatty acids from the cytosol to the mitochondrial matrix for the synthesis of acyl-CoAs for beta-oxidation. ALDH9A1 functions indirectly in beta-oxidation); Homo sapiens [Wyatt 2020]

Expression:
- up-regulated (detection of mRNA levels in foetuses, increase during postnatal life, expression is ontogenically regulated); Rattus norvegicus [Garcia-Delgado 2009]
- up-regulated (the enzyme gene is activated by peroxisome proliferator-activated receptor alpha directly and by WY-14,643 in the liver of wild type mice); Mus musculus [Wen 2012]

Localisation:
- cytoplasm; Bos taurus, Rattus norvegicus [Hulse 1980, Vaz 2000]
- cytosol; Homo sapiens, Mus musculus [Marchitti 2007, Alnouti 2008, Wyatt 2020]
- mitochondrion; Mus musculus [Alnouti 2008]

Source tissue:
- alpha-Smooth muscle actin, a marker for endothelial cells, does not colocalize with TMABA-DH signals. The rat enzyme can be detected wit ant-human TMABA-DH antibodies in rat hearts; Rattus norvegicus [Matsunaga 2015]
- artery; Homo sapiens [Matsunaga 2015]
- brain; Homo sapiens, Mus musculus [Marchitti 2007, Alnouti 2008]
- cardiac myocyte; Rattus norvegicus [Matsunaga 2015]
- duodenum; Mus musculus [Alnouti 2008]
- embryo; Mus musculus [Alnouti 2008]
- heart; Mus musculus, Homo sapiens [Alnouti 2008, Matsunaga 2015]
- heart (enzyme TMABA-DH colocalizes with myosin light chains in cardiac myocytes); Rattus norvegicus [Matsunaga 2015]
- HUVEC cell; Homo sapiens [Matsunaga 2015]
- ileum; Mus musculus [Alnouti 2008]
- jejunum; Mus musculus [Alnouti 2008]
- kidney; Mus musculus, Rattus norvegicus [Alnouti 2008, Garcia-Delgado 2009]
- liver; Bos taurus, Rattus norvegicus, Homo sapiens, Mus musculus [Hulse 1980, Vaz 2000, Marchitti 2007, Garcia-Delgado 2009, Wen 2012]
- liver (isozyme Aldh9a1 mRNA expression is highest in liver); Mus musculus [Alnouti 2008]
- lung; Mus musculus [Alnouti 2008]
- ovary; Mus musculus [Alnouti 2008]
- placenta; Mus musculus [Alnouti 2008]
- renal cortex; Rattus norvegicus [Garcia-Delgado 2009]
- renal medulla; Rattus norvegicus [Garcia-Delgado 2009]
- small intestine; Mus musculus [Alnouti 2008]
- stomach; Mus musculus [Alnouti 2008]
- testis; Mus musculus [Alnouti 2008]
- uterus; Mus musculus [Alnouti 2008]

Subunits:
- conformation of the inter-domain linker in the P1 ALDH9A1-NAD+ structure, modeling, overview. The in-solution quaternary structure of ALDH9A1 is determined using SAXS; Homo sapiens [Wyatt 2020]
- x * 55000, SDS-PAGE; Rattus norvegicus [Vaz 2000]
- homotrimer (3 * 52000, SDS-PAGE); Pseudomonas sp. [Bari 2013]
- tetramer (enzyme ALDH9A1 forms the classic ALDH superfamily dimer-of-dimers tetramer in solution. Analytical ultracentrifugation, small-angle X-ray scattering (SAXS), and negative stain electron microscopy are used for analysis); Homo sapiens [Wyatt 2020]
- trimer (3 * 55000, SDS-PAGE); Bos taurus, Pseudomonas sp. [Hulse 1980, Hassan 2008]

Molecular weight:
- 150000 Da (gel filtration); Pseudomonas sp. [Bari 2013]
- 160000 Da (gel filtration); Bos taurus, Pseudomonas sp. [Hulse 1980, Hassan 2008]
- 223000 Da (recombinant detagged enzyme, gel filtration); Homo sapiens [Wyatt 2020]
- 52000 Da (3 * 52000, SDS-PAGE); Pseudomonas sp. [Bari 2013]
- 55000 Da (3 * 55000, SDS-PAGE); Bos taurus, Pseudomonas sp. [Hulse 1980, Hassan 2008]
- 55000 Da (x * 55000, SDS-PAGE); Rattus norvegicus [Vaz 2000]

pH optimum:
- 10; Pseudomonas sp. [Hassan 2008]
- 8 (assay at); Homo sapiens [Wyatt 2020]
- 9.5; Pseudomonas sp. [Bari 2013]
- 9.5-9.8; Bos taurus [Hulse 1980]

pH range:
- 6.2-10.5 (pH 6.2: about 30% of activity maximum, pH 10.5: about 15% of activity maximum); Bos taurus [Hulse 1980]

Temperature optimum:
- 27 °C (assay at); Homo sapiens [Wyatt 2020]
- 40 °C; Pseudomonas sp. [Hassan 2008, Bari 2013]

pI:
- 4.5 (isoelectric focusing); Pseudomonas sp. [Bari 2013]
- 5.5 (isoelectric focusing); Pseudomonas sp. [Hassan 2008]

pH stability:
- 8-10 (after pre-incubation for 15 min at 30°C, the enzyme is stable between pH 8.0 and 9.0 but is inactivated completely at pH 10.0); Pseudomonas sp. [Bari 2013]
- 8-9 (the enzyme is completely inactivated at pH 9.6); Pseudomonas sp. [Hassan 2008]

Thermal stability:
- 25-30 °C (the enzyme is stable up to 25°C while incubation for 30 min at 30°C and above leads to rapid inactivation); Pseudomonas sp. [Bari 2013]
- 30 °C (the enzyme is rapidly inactivated at temperatures above 35°C); Pseudomonas sp. [Hassan 2008]
- 4 °C (0.1% 2-mercaptoethanol, 20% glycerol, fairly stable, but storage for several weeks results in loss of most of the activity); Bos taurus [Hulse 1980]

Storage:
- -20°C; Pseudomonas sp. [Hassan 2008]
- -80°C, 0.1% 2-mercaptoethanol, 20% glycerol, several months; Bos taurus [Hulse 1980]
- -80°C, 1 mM dithiothreitol, glycerol, several months; Rattus norvegicus [Vaz 2000]

Crystal structure:
- purified recombinant detagged enzyme in complex with NAD+ and inhibitor diethylaminobenzaldehyde, hanging drop vapour diffusion method, mixing of 6 mg/ml protein in 50 mM Tris-HCl, pH 8.0, 600 mM NaCl, 5% glycerol, 0.5 mM TCE, 5 mM DEAB, and 10 mM NAD+, with reservoir solution containing 0.1 M NaCl, 0.05 M Bis-Tris, pH 6.5, 0.1 M ammonium acetate, 0.05 M HEPES, pH 7.5, and 25% w/v PEG 3350, method optimization, X-ray diffraction structure determination and analysis at 2.50-2.64 A resolution, molecular replacement using structures of cod liver betaine ALDH (PDB ID 1A4S) and apo-ALDH9A1 (PDB ID 6QAP) as search models, modeling; Homo sapiens [Wyatt 2020]

Cloning:
- expressed in Escherichia coli DH5alpha and BL21 (DE3) cells; Pseudomonas sp. [Bari 2013]
- expression in Escherichia coli; Rattus norvegicus [Vaz 2000]
- recombinant expression of FLAG-tagged enzyme TMABA-DH in HEK-293T cells; Homo sapiens [Matsunaga 2015]
- recombinant expression of SUMO-His6-tagged ALDH9A1 in Escherichia coli strain BL21(DE3); Homo sapiens [Wyatt 2020]

Purification:
- 14.2fold to apparent homogeneity, by hydrophobic chromatography and affinity chromatography; Pseudomonas sp. [Hassan 2008]
- ammonium sulfate precipitation, phenyl-Toyopearl column chromatography, and 5'-AMP Sepharose column chromatography; Pseudomonas sp. [Bari 2013]
- recombinant FLAG-tagged enzyme TMABA-DH from HEK-293T cells by immunoaffinity chromatography; Homo sapiens [Matsunaga 2015]
- recombinant SUMO-His6-tagged ALDH9A1 from Escherichia coli strain BL21(DE3) by nickel affinity chromatography, cleavage of the SUMO-His tag, dialysis, ultrafiltration, and gel filtration; Homo sapiens [Wyatt 2020]
- using column chromatography on blue dextran-Sepharose and 5'-AMP-Sepharose; Bos taurus [Hulse 1980]
- using column chromatography on SP-Sepharose, Red Sepharose CL-6B and Hydroxylapatite; Rattus norvegicus [Vaz 2000]

Application:
- diagnostics (detection of anti-TMABA-DH autoantibody is a potential strategy for a diagnosis of Kawasaki disease, usefulness of the anti-TMABA-DH antibody as a diagnostic marker); Homo sapiens [Matsunaga 2015]

Names used:
- 4-N-trimethylaminobutyraldehyde dehydrogenase; Pseudomonas sp., Mus musculus, Homo sapiens [Hassan 2008, Wen 2012, BRENDA reference 763484]
- 4-N-trimethylaminobutyraldehyde dehydrogenase II; Pseudomonas sp. [Bari 2013]
- 4-trimethylaminobutyraldehyde dehydrogenase; Homo sapiens, Rattus norvegicus [Matsunaga 2015]
- 4-trimethylammoniobutyraldehyde dehydrogenase; Rattus norvegicus [Garcia-Delgado 2009]
- aldehyde dehydrogenase 9A1; Homo sapiens [Wyatt 2020]
- Aldh9a1; Homo sapiens [Marchitti 2007, Wyatt 2020]
- Aldh9a1 (isozyme); Mus musculus [Alnouti 2008]
- gamma-trimethylaminobutyraldehyde dehydrogenase; Rattus norvegicus [Garcia-Delgado 2009]
- TMABA dehydrogenase; Homo sapiens [BRENDA reference 763484]
- TMABA-DH; Rattus norvegicus, Mus musculus, Homo sapiens [Garcia-Delgado 2009, Wen 2012, Matsunaga 2015]
- TMABADH; Homo sapiens [BRENDA reference 763484]
- TMABaldehyde-DH II; Pseudomonas sp. [Bari 2013]

References:
[Hulse 1980] Hulse, J.D.; Henderson, L.M. Carnitine biosynthesis. Purification of 4-N-trimethylaminobutyraldehyde dehydrogenase from beef liver (1980), J. Biol. Chem., 255, 1146-1151.
[Vaz 2000] Vaz, F.M.; Fouchier, S.W.; Ofman, R.; Sommer, M.; Wanders, R.J.A. Molecular and biochemical characterization of rat gamma-trimethylaminobutyraldehyde dehydrogenase and evidence for the involvement of human aldehyde dehydrogenase 9 in carnitine biosynthesis (2000), J. Biol. Chem., 275, 7390-7394.
[Marchitti 2007] Marchitti, S.A.; Deitrich, R.A.; Vasiliou, V. Neurotoxicity and metabolism of the catecholamine-derived 3,4-dihydroxyphenylacetaldehyde and 3,4-dihydroxyphenylglycolaldehyde: the role of aldehyde dehydrogenase (2007), Pharmacol. Rev., 59, 125-150.
[Alnouti 2008] Alnouti, Y.; Klaassen, C.D. Tissue distribution, ontogeny, and regulation of aldehyde dehydrogenase (Aldh) enzymes mRNA by prototypical microsomal enzyme inducers in mice (2008), Toxicol. Sci., 101, 51-64.
[Hassan 2008] Hassan, M.; Okada, M.; Ichiyanagi, T.; Mori, N. 4-N-trimethylaminobutyraldehyde dehydrogenase: purification and characterization of an enzyme from Pseudomonas sp. 13CM (2008), Biosci. Biotechnol. Biochem., 72, 155-162.
[Garcia-Delgado 2009] Garcia-Delgado, M.; Peral, M.J.; Duran, J.M.; Garcia-Miranda, P.; Calonge, M.L.; Ilundain, A.A. Ontogeny of Na(+)/L-carnitine transporter and of gamma-trimethylaminobutyraldehyde dehydrogenase and gamma-butyrobetaine hydroxylase genes expression in rat kidney (2009), Mech. Ageing Dev., 130, 227-233.
[Wen 2012] Wen, G.; Ringseis, R.; Rauer, C.; Eder, K. The mouse gene encoding the carnitine biosynthetic enzyme 4-N-trimethylaminobutyraldehyde dehydrogenase is regulated by peroxisome proliferator-activated receptor alpha (2012), Biochim. Biophys. Acta, 1819, 357-365.
[Bari 2013] Bari, M.R.; Hassan, M.; Akai, N.; Arima, J.; Mori, N. Gene cloning and biochemical characterization of 4-N-trimethylaminobutyraldehyde dehydrogenase II from Pseudomonas sp. 13CM (2013), World J. Microbiol. Biotechnol., 29, 683-692.
[Matsunaga 2015] Matsunaga, A.; Harita, Y.; Shibagaki, Y.; Shimizu, N.; Shibuya, K.; Ono, H.; Kato, H.; Sekine, T.; Sakamoto, N.; Igarashi, T.; Hattori, S. Identification of 4-trimethylaminobutyraldehyde dehydrogenase (TMABA-DH) as a candidate serum autoantibody target for Kawasaki disease (2015), PLoS ONE, 10, e0128189 .
[Wyatt 2020] Wyatt, J.W.; Korasick, D.A.; Qureshi, I.A.; Campbell, A.C.; Gates, K.S.; Tanner, J.J. Inhibition, crystal structures, and in-solution oligomeric structure of aldehyde dehydrogenase 9A1 (2020), Arch. Biochem. Biophys., 691, 108477 .
[BRENDA reference 763484] BRENDA reference 763484